Organism: Escherichia coli str. K-12 substr. MG1655
Source: Abasy Atlas
Method: natural decomposition of the regulatory network into locally independent modules

Genes:
- aroH: AroH
- trpA: tryptophan synthase, α subunit
- trpB: tryptophan synthase, β subunit
- trpC: indole-3-glycerol phosphate synthase/phosphoribosylanthranilate isomerase
- trpD: anthranilate synthase component II
- trpE: anthranilate synthase component I
- trpL: trp operon leader peptide
- trpR: TrpR

Regulatory module: Module M56.39: tryptophan biosynthetic process
Enriched processes: tryptophan biosynthetic process (GO:0000162, q = 1.8e-13); aromatic amino acid family biosynthetic process (GO:0009073, q = 1.4e-04)
